Olfr938 (MGI:MGI:3030772)
Organism: Mus musculus
Type: Gene Ontology causal activity model

Annotated activities:
- Or8g24 acts causally upstream of or within sensory perception of smell [sequence alignment: PMID 14611657]
- Or8g24 acts causally upstream of or within G protein-coupled receptor signaling pathway [sequence alignment: PMID 14611657]
- Or8g24 has olfactory receptor activity [sequence alignment: PMID 14611657]
Other statements:
- Or8g24 (located in membrane) [sequence alignment: PMID 14611657]